BioModels MODEL1011080002: Cottret2010_B_cicadellinicola_Met_Net (part 4 of 4)

Publication: PMID 20838465

This is metabolic network reconstruction of Baumannia cicadellinicola described in the article
Graph-Based Analysis of the Metabolic Exchanges between Two Co-Resident Intracellular Symbionts, Baumannia cicadellinicola and Sulcia muelleri, with Their Insect Host, Homalodisca coagulata.
Cottret L, Milreu PV, Acuña V, Marchetti-Spaccamela A, Stougie L, Charles H, Sagot MF. PLoS Comput Biol. 2010 Sep 2;6(9). pii: e1000904. PMID: 20838465 , DOI: 10.1371/journal.pcbi.1000904
Abstract:
Endosymbiotic bacteria from different species can live inside cells of the same eukaryotic organism. Metabolic exchanges occur between host and bacteria but also between different endocytobionts. Since a complete genome annotation is available for both, we built the metabolic network of two endosymbiotic bacteria, Sulcia muelleri and Baumannia cicadellinicola, that live inside specific cells of the sharpshooter Homalodisca coagulata and studied the metabolic exchanges involving transfers of carbon atoms between the three. We automatically determined the set of metabolites potentially exogenously acquired (seeds) for both metabolic networks. We show that the number of seeds needed by both bacteria in the carbon metabolism is extremely reduced. Moreover, only three seeds are common to both metabolic networks, indicating that the complementarity of the two metabolisms is not only manifested in the metabolic capabilities of each bacterium, but also by their different use of the same environment. Furthermore, our results show that the carbon metabolism of S. muelleri may be completely independent of the metabolic network of B. cicadellinicola. On the contrary, the carbon metabolism of the latter appears dependent on the metabolism of S. muelleri, at least for two essential amino acids, threonine and lysine. Next, in order to define which subsets of seeds (precursor sets) are sufficient to produce the metabolites involved in a symbiotic function, we used a graph-based method, PITUFO, that we recently developed. Our results highly refine our knowledge about the complementarity between the metabolisms of the two bacteria and their host. We thus indicate seeds that appear obligatory in the synthesis of metabolites are involved in the symbiotic function. Our results suggest both B. cicadellinicola and S. muelleri may be completely independent of the metabolites provided by the co-resident endocytobiont to produce the carbon backbone of the metabolites provided to the symbiotic system (ie., thr and lys are only exploited by B. cicadellinicola to produce its proteins).
This model was downloaded as a supplement to the article.

152. heme o biosynthesis: (E,E)-farnesyl diphosphate + H2O + protoheme IX <=> diphosphate + heme o
   GENE_ASSOCIATION: ( BCI_0270_cyoE ) PROTEIN_ASSOCIATION: ( protoheme IX farnesyltransferase ) PROTEIN_CLASS: 2.5.1.- GENERIC: false TYPE: small HOLE: false
153. Glutamate--cysteine ligase: L-glutamate + ATP + L-cysteine => phosphate + L-γ-glutamylcysteine + ADP
   GENE_ASSOCIATION: ( BCI_0201_gshA ) PROTEIN_ASSOCIATION: ( glutamate--cysteine ligase ) PROTEIN_CLASS: 6.3.2.2 SUBSYSTEM: glutathione biosynthesis SIDE: ATP SIDE: __124__Pi__124__ SIDE: ADP COFACTOR: ATP COFACTOR: __124__Pi__124__ COFACTOR: ADP GENERIC: false TYPE: small HOLE: false
154. NA: 2-oxobutanoate + ammonia + succinate <=> O-succinyl-L-homoserine + H2O
   GENE_ASSOCIATION: ( BCI_0163_metB ) PROTEIN_ASSOCIATION: ( O-succinylhomoserine (thiol)-lyase//METBALT-RXN//O-SUCCHOMOSERLYASE-RXN ) PROTEIN_CLASS: 2.5.1.48 GENERIC: false TYPE: small HOLE: false
155. Adenylosuccinate lyase: adenylo-succinate => fumarate + AMP
   GENE_ASSOCIATION: ( BCI_0423_purB ) PROTEIN_ASSOCIATION: ( adenylosuccinate lyase//AICARSYN-RXN ) PROTEIN_CLASS: 4.3.2.2 SUBSYSTEM: purine nucleotides de novo biosynthesis II SUBSYSTEM: purine nucleotides de novo biosynthesis I SIDE: FUM GENERIC: false TYPE: small HOLE: false
156. uroporphyrinogen-III synthase: hydroxymethylbilane => H2O + uroporphyrinogen-III
   GENE_ASSOCIATION: ( BCI_0062_hemD ) PROTEIN_ASSOCIATION: ( uroporphyrinogen-III synthase ) PROTEIN_CLASS: 4.2.1.75 SUBSYSTEM: tetrapyrrole biosynthesis I SIDE: WATER GENERIC: false TYPE: small HOLE: false
157. Aminodeoxychorismate lyase: 4-amino-4-deoxychorismate => p-aminobenzoate + pyruvate
   GENE_ASSOCIATION: ( BCI_0432_pabC ) PROTEIN_ASSOCIATION: ( 4-amino-4-deoxychorismate lyase ) PROTEIN_CLASS: 4.1.3.38 SUBSYSTEM: tetrahydrofolate biosynthesis II SUBSYSTEM: tetrahydrofolate biosynthesis I SIDE: PYRUVATE GENERIC: false TYPE: small HOLE: false
158. GTP cyclohydrolase I: GTP + H2O => formate + 7,8-dihydroneopterin triphosphate
   GENE_ASSOCIATION: ( BCI_0394_folE ) PROTEIN_ASSOCIATION: ( GTP cyclohydrolase I ) PROTEIN_CLASS: 3.5.4.16 SUBSYSTEM: tetrahydrofolate biosynthesis II SUBSYSTEM: tetrahydrofolate biosynthesis I SUBSYSTEM: tetrahydrobioprein biosynthesis I SIDE: WATER SIDE: FORMATE GENERIC: false TYPE: small HOLE: false
159. Dihydrofolate reductase: 7,8-dihydrofolate + NADPH => NADP+ + tetrahydrofolate
   GENE_ASSOCIATION: ( BCI_0561_folA ) PROTEIN_ASSOCIATION: ( dihydrofolate reductase ) PROTEIN_CLASS: 1.5.1.3 SUBSYSTEM: tetrahydrofolate biosynthesis II SUBSYSTEM: tetrahydrofolate biosynthesis I SUBSYSTEM: formylTHF biosynthesis II SIDE: NADPH SIDE: NADP COFACTOR: NADPH COFACTOR: NADP GENERIC: false TYPE: small HOLE: false
160. 2-C-methyl-D-erythritol 4-phosphate cytidylyltransferase: 2-C-methyl-D-erythritol-4-phosphate + CTP => 4-(cytidine 5'-diphospho)-2-C-methyl-D-erythritol + diphosphate
   GENE_ASSOCIATION: ( BCI_0211_ispD ) PROTEIN_ASSOCIATION: ( 2-C-methyl-D-erythritol 4-phosphate cytidylyltransferase ) PROTEIN_CLASS: 2.7.7.60 SUBSYSTEM: methylerythritol phosphate pathway SIDE: CTP SIDE: PPI GENERIC: false TYPE: small HOLE: false
161. Homoserine O-succinyltransferase: succinyl-CoA + homoserine => O-succinyl-L-homoserine + coenzyme A
   GENE_ASSOCIATION: ( BCI_0019_metA ) PROTEIN_ASSOCIATION: ( homoserine O-succinyltransferase ) PROTEIN_CLASS: 2.3.1.46 SUBSYSTEM: methionine biosynthesis I SIDE: SUC__45__COA SIDE: CO__45__A COFACTOR: SUC__45__COA COFACTOR: CO__45__A GENERIC: false TYPE: small HOLE: false
162. dCTP deaminase: H2O + dCTP => dUTP + ammonia
   GENE_ASSOCIATION: ( BCI_0395_dcd ) PROTEIN_ASSOCIATION: ( 2-deoxycytidine 5-triphosphate deaminase//DCTP-DEAM-RXN ) PROTEIN_CLASS: 3.5.4.13 SUBSYSTEM: de novo biosynthesis of pyrimidine deoxyribonucleotides SIDE: WATER SIDE: AMMONIA GENERIC: false TYPE: small HOLE: false
163. NA: a fatty acyl CoA + sn-glycerol-3-phosphate => a 2-lysophosphatidate + coenzyme A
   GENE_ASSOCIATION: ( BCI_0020_plsB ) PROTEIN_ASSOCIATION: ( glycerol-3-phosphate acyltransferase//GLYCEROL-3-P-ACYLTRANSFER-RXN ) PROTEIN_CLASS: 2.3.1.15 SUBSYSTEM: phospholipid biosynthesis I SUBSYSTEM: CDP-diacylglycerol biosynthesis SIDE: __124__Fatty__45__Acyl__45__CoA__124__ SIDE: CO__45__A COFACTOR: __124__Fatty__45__Acyl__45__CoA__124__ COFACTOR: CO__45__A GENERIC: true TYPE: small HOLE: false
164. Phosphoenolpyruvate carboxykinase (ATP): ATP + oxaloacetate => CO2 + ADP + phosphoenolpyruvate
   GENE_ASSOCIATION: ( BCI_0013_pckA ) PROTEIN_ASSOCIATION: ( phosphoenolpyruvate carboxykinase ) PROTEIN_CLASS: 4.1.1.49 SUBSYSTEM: gluconeogenesis SIDE: ATP SIDE: CARBON__45__DIOXIDE SIDE: ADP COFACTOR: ATP COFACTOR: ADP GENERIC: false TYPE: small HOLE: false
165. NA: H2O + 2,5-diamino-6-(ribosylamino)-4-(3H)-pyrimidinone 5'-phosphate => 5-amino-6-(5'-phosphoribosylamino)uracil + ammonia
   GENE_ASSOCIATION: ( BCI_0601_ribD ) PROTEIN_ASSOCIATION: ( riboflavin biosynthesis protein RibD//RIBOFLAVINSYNDEAM-RXN//RIBOFLAVINSYNREDUC-RXN ) PROTEIN_CLASS: 3.5.4.26 SUBSYSTEM: flavin biosynthesis SIDE: WATER SIDE: AMMONIA GENERIC: false TYPE: small HOLE: false
166. dUTP pyrophosphatase: H2O + dUTP => diphosphate + dUMP
   GENE_ASSOCIATION: ( BCI_0182_dut ) PROTEIN_ASSOCIATION: ( deoxyuridine 5''-triphosphate nucleotidohydrolase//DUTP-PYROP-RXN ) PROTEIN_CLASS: 3.6.1.23 SUBSYSTEM: de novo biosynthesis of pyrimidine deoxyribonucleotides SIDE: WATER SIDE: PPI GENERIC: false TYPE: small HOLE: false
167. 2-dehydro-3-deoxyphosphoheptonate aldolase: D-erythrose-4-phosphate + H2O + phosphoenolpyruvate => phosphate + 3-deoxy-D-arabino-heptulosonate-7-phosphate
   GENE_ASSOCIATION: ( BCI_0191_aroH ) PROTEIN_ASSOCIATION: ( phospho-2-dehydro-3-heoxyheptonate aldolase ) PROTEIN_CLASS: 2.5.1.54 SUBSYSTEM: chorismate biosynthesis SIDE: WATER SIDE: PHOSPHO__45__ENOL__45__PYRUVATE SIDE: __124__Pi__124__ GENERIC: false TYPE: small HOLE: false
168. adenylosuccinate synthetase: GTP + inosine-5'-phosphate + L-aspartate => GDP + phosphate + adenylo-succinate
   GENE_ASSOCIATION: ( BCI_0577_purA ) PROTEIN_ASSOCIATION: ( adenylosuccinate synthetase//ADENYLOSUCCINATE-SYNTHASE-RXN ) PROTEIN_CLASS: 6.3.4.4 SUBSYSTEM: purine nucleotides de novo biosynthesis II SUBSYSTEM: purine nucleotides de novo biosynthesis I SIDE: L__45__ASPARTATE SIDE: __124__Pi__124__ COFACTOR: GTP COFACTOR: GDP COFACTOR: __124__Pi__124__ GENERIC: false TYPE: small HOLE: false
169. NA: 5-aminoimidazole ribonucleotide => hydroxymethylpyrimidine phosphate
   GENE_ASSOCIATION: ( BCI_0041_thiC ) PROTEIN_ASSOCIATION: ( thiamine biosynthesis protein ThiC ) PROTEIN_CLASS: NA SUBSYSTEM: thiamine biosynthesis GENERIC: false TYPE: small HOLE: false
170. NA: oxygen + pyridoxine-5'-phosphate => pyridoxal 5'-phosphate + H2O2
   GENE_ASSOCIATION: ( BCI_0082_pdxH ) PROTEIN_ASSOCIATION: ( Pyridoxamine 5'-phosphate oxidase (PNP/PMP oxidase) (PNPOx)//PMPOXI-RXN//PNPOXI-RXN ) PROTEIN_CLASS: 1.4.3.5 SUBSYSTEM: pyridoxal 5'-phosphate biosynthesis SUBSYSTEM: pyridoxal 5'-phosphate salvage pathway SUBSYSTEM: superpathway of pyridoxal 5'-phosphate biosynthesis and salvage SIDE: OXYGEN__45__MOLECULE SIDE: HYDROGEN__45__PEROXIDE GENERIC: false TYPE: small HOLE: false
171. NA: 5,10-methenyl-tetrahydropteroyl-[γ-Glu](n) + H2O => an N10-formyl-tetrahydrofolate
   GENE_ASSOCIATION: ( BCI_0122_folD ) PROTEIN_ASSOCIATION: ( Bifunctional protein folD [Includes: Methylenetetrahydrofolate dehydrogenase ; Methenyltetrahydrofolate cyclohydrolase ]//METHENYLTHFCYCLOHYDRO-RXN//METHYLENETHFDEHYDROG-NADP-RXN//Methenyltetrahydrofo ) PROTEIN_CLASS: 3.5.4.9 SUBSYSTEM: tetrahydrofolate biosynthesis II SIDE: WATER GENERIC: true TYPE: small HOLE: false
172. ribose-phosphate diphosphokinase: ATP + D-ribose-5-phosphate => AMP + 5-phosphoribosyl 1-pyrophosphate
   GENE_ASSOCIATION: ( BCI_0293_prsA ) PROTEIN_ASSOCIATION: ( ribose-phosphate pyrophosphokinase//PRPPSYN-RXN ) PROTEIN_CLASS: 2.7.6.1 SUBSYSTEM: PRPP biosynthesis I SUBSYSTEM: salvage pathways of purine and pyrimidine nucleotides SIDE: ATP COFACTOR: ATP COFACTOR: AMP GENERIC: false TYPE: small HOLE: false
173. GMP synthetase (glutamine-hydrolysing): xanthosine-5-phosphate + H2O + L-glutamine + ATP => GMP + L-glutamate + diphosphate + AMP
   GENE_ASSOCIATION: ( BCI_0650_guaA ) PROTEIN_ASSOCIATION: ( bifunctional GMP synthase/glutamine amidotransferase protein//GMP-SYN-GLUT-RXN ) PROTEIN_CLASS: 6.3.5.2 SUBSYSTEM: purine nucleotides de novo biosynthesis II SUBSYSTEM: purine nucleotides de novo biosynthesis I SIDE: WATER SIDE: GLN SIDE: GLT SIDE: PPI COFACTOR: ATP COFACTOR: PPI COFACTOR: AMP GENERIC: false TYPE: small HOLE: false
174. geranyltranstransferase: isopentenyl diphosphate + geranyl-diphosphate <=> (E,E)-farnesyl diphosphate + diphosphate
   GENE_ASSOCIATION: ( BCI_0274_ispA ) PROTEIN_ASSOCIATION: ( geranyltranstransferase//FPPSYN-RXN ) PROTEIN_CLASS: 2.5.1.10 SUBSYSTEM: trans,trans-farnesyl diphosphate biosynthesis SIDE: PPI GENERIC: false TYPE: small HOLE: false
175. NA: histidinol + 2 NAD+ <=> L-histidine + 2 H+ + 2 NADH
   GENE_ASSOCIATION: ( BCI_0404_hisD ) PROTEIN_ASSOCIATION: ( histidinol dehydrogenase//HISTALDEHYD-RXN ) PROTEIN_CLASS: 1.1.1.23 COFACTOR: NAD COFACTOR: NADH GENERIC: false TYPE: small HOLE: false
176. Pantoate--β-alanine ligase: L-pantoate + β-alanine + ATP => diphosphate + pantothenate + AMP
   GENE_ASSOCIATION: ( BCI_0231_panC ) PROTEIN_ASSOCIATION: ( Pantothenate synthetase (PS) (Pantoate--beta-alanine ligase) (Pantoate-activating enzyme)//PANTOATE-BETA-ALANINE-LIG-RXN//Pantoate--beta-alanine ligase ) PROTEIN_CLASS: 6.3.2.1 SUBSYSTEM: pantothenate biosynthesis I SIDE: ATP SIDE: PPI SIDE: AMP COFACTOR: ATP COFACTOR: PPI COFACTOR: AMP GENERIC: false TYPE: small HOLE: false
177. Histidinol dehydrogenase: histidinol + NAD+ => histidinal + NADH
   GENE_ASSOCIATION: ( BCI_0404_hisD ) PROTEIN_ASSOCIATION: ( histidinol dehydrogenase//HISTALDEHYD-RXN ) PROTEIN_CLASS: 1.1.1.23 SUBSYSTEM: histidine biosynthesis I SIDE: NAD SIDE: NADH COFACTOR: NAD COFACTOR: NADH GENERIC: false TYPE: small HOLE: false
178. NA: ATP + L-glutamate + a folylpolyglutamate(n) => ADP + phosphate + a folylpolyglutamate(n)
   GENE_ASSOCIATION: ( BCI_0366_folC ) PROTEIN_ASSOCIATION: ( dihydrofolate:folylpolyglutamate synthetase//FOLYLPOLYGLUTAMATESYNTH-RXN//FORMYLTHFGLUSYNTH-RXN//RXN0-2921 ) PROTEIN_CLASS: 6.3.2.17 SUBSYSTEM: folate polyglutamylation II SIDE: ATP SIDE: ADP SIDE: __124__Pi__124__ COFACTOR: ATP COFACTOR: ADP COFACTOR: __124__Pi__124__ GENERIC: true TYPE: small HOLE: false
179. shikimate-kinase: shikimate + ATP => ADP + shikimate-3-phosphate
   GENE_ASSOCIATION: ( BCI_0024_aroK ) PROTEIN_ASSOCIATION: ( shikimate kinase I//SHIKIMATE-KINASE-RXN ) PROTEIN_CLASS: 2.7.1.71 SUBSYSTEM: chorismate biosynthesis SIDE: ATP SIDE: ADP COFACTOR: ATP COFACTOR: ADP GENERIC: false TYPE: small HOLE: false
180. Glycerol-3-phosphate dehydrogenase (NAD(P)+): H+ + dihydroxy-acetone phosphate + NAD(P)H => NAD(P)+ + sn-glycerol-3-phosphate
   GENE_ASSOCIATION: ( BCI_0173_gpsA ) PROTEIN_ASSOCIATION: ( Glycerol-3-phosphate dehydrogenase [NAD(P)+] (NAD(P)H- dependent glycerol-3-phosphate dehydrogenase)//GLYC3PDEHYDROGBIOSYN-RXN ) PROTEIN_CLASS: 1.1.1.94 SUBSYSTEM: phospholipid biosynthesis I SUBSYSTEM: CDP-diacylglycerol biosynthesis SUBSYSTEM: CDP-diacylglycerol biosynthesis I SIDE: PROTON SIDE: NADH__45__P__45__OR__45__NOP SIDE: NAD__45__P__45__OR__45__NOP COFACTOR: NADH__45__P__45__OR__45__NOP COFACTOR: NAD__45__P__45__OR__45__NOP GENERIC: true TYPE: small HOLE: false
181. Methenyltetrahydrofolate cyclohydrolase: 5,10-methenyltetrahydrofolate + H2O <=> 10-formyl-tetrahydrofolate
   GENE_ASSOCIATION: ( BCI_0122_folD ) PROTEIN_ASSOCIATION: ( Bifunctional protein folD [Includes: Methylenetetrahydrofolate dehydrogenase ; Methenyltetrahydrofolate cyclohydrolase ]//METHENYLTHFCYCLOHYDRO-RXN//METHYLENETHFDEHYDROG-NADP-RXN//Methenyltetrahydrofo ) PROTEIN_CLASS: 3.5.4.9 SUBSYSTEM: reductive acetyl coenzyme A pathway SUBSYSTEM: tetrahydrofolate biosynthesis I SUBSYSTEM: formylTHF biosynthesis II SUBSYSTEM: formaldehyde oxidation V (tetrahydrofolate pathway) SUBSYSTEM: folate transformations SIDE: WATER GENERIC: false TYPE: small HOLE: false
182. Phosphopyruvate hydratase: 2-phosphoglycerate <=> H2O + phosphoenolpyruvate
   GENE_ASSOCIATION: ( BCI_0221_eno ) PROTEIN_ASSOCIATION: ( Enolase (2-phosphoglycerate dehydratase) (2-phospho-D- glycerate hydro-lyase)//2PGADEHYDRAT-RXN ) PROTEIN_CLASS: 4.2.1.11 SUBSYSTEM: glycolysis I SUBSYSTEM: respiration (anaerobic) SUBSYSTEM: formaldehyde assimilation I (serine pathway) SUBSYSTEM: superpathway of glycolysis, pyruvate dehydrogenase, TCA, and glyoxylate bypass SUBSYSTEM: gluconeogenesis SIDE: WATER GENERIC: false TYPE: small HOLE: false
183. Histidinol-phosphatase: L-histidinol-phosphate + H2O => phosphate + histidinol
   GENE_ASSOCIATION: ( BCI_0402_hisB ) PROTEIN_ASSOCIATION: ( imidazole glycerol-phosphate dehydratase/histidinol phosphatase//HISTIDPHOS-RXN//IMIDPHOSDEHYD-RXN ) PROTEIN_CLASS: 3.1.3.15 SUBSYSTEM: histidine biosynthesis I SIDE: WATER SIDE: __124__Pi__124__ GENERIC: false TYPE: small HOLE: false
184. Transketolase: D-xylulose-5-phosphate + D-ribose-5-phosphate <=> D-glyceraldehyde-3-phosphate + D-sedoheptulose-7-phosphate
   GENE_ASSOCIATION: ( BCI_0075_tktA ) PROTEIN_ASSOCIATION: ( transketolase//1TRANSKETO-RXN ) PROTEIN_CLASS: 2.2.1.1 SUBSYSTEM: pentose phosphate pathway SUBSYSTEM: pentose phosphate pathway (partial) SUBSYSTEM: pentose phosphate pathway (non-oxidative branch) SUBSYSTEM: formaldehyde assimilation II (RuMP Cycle) GENERIC: false TYPE: small HOLE: false
185. NAD(+) kinase: ATP + NAD+ => ADP + NADP+
   GENE_ASSOCIATION: ( BCI_0611_nadK ) PROTEIN_ASSOCIATION: ( ATP-dependent NAD Kinase ) PROTEIN_CLASS: 2.7.1.23 SUBSYSTEM: NAD phosphorylation and dephosphorylation SIDE: ATP SIDE: ADP COFACTOR: ATP COFACTOR: ADP GENERIC: false TYPE: small HOLE: false
186. CDP-diacylglycerol--serine O-phosphatidyltransferase: a CDP-diacylglycerol + L-serine => CMP + an L-1-phosphatidylserine
   GENE_ASSOCIATION: ( BCI_0025_pssA ) PROTEIN_ASSOCIATION: ( phosphatidylserine synthase//PHOSPHASERSYN-RXN ) PROTEIN_CLASS: 2.7.8.8 SUBSYSTEM: phospholipid biosynthesis I SUBSYSTEM: phosphatidyl-ethanolamine biosynthesis SIDE: SER SIDE: CMP GENERIC: true TYPE: small HOLE: false
187. UDP-N-acetylmuramoylalanyl-D-glutamyl-2,6-diaminopimelate--D-alanyl- D-alanine ligase: ATP + a UDP-N-acetylmuramoyl-tripeptide + D-alanyl-D-alanine => a UDP-N-acetylmuramoyl-pentapeptide + phosphate + ADP
   GENE_ASSOCIATION: ( BCI_0522_murF ) PROTEIN_ASSOCIATION: ( UDP-N-acetylmuramoyl-tripeptide--D-alanyl-D- alanine ligase//UDP-NACMURALGLDAPAALIG-RXN ) PROTEIN_CLASS: 6.3.2.10 SUBSYSTEM: peptidoglycan biosynthesis I SIDE: ATP SIDE: __124__Pi__124__ SIDE: ADP COFACTOR: ATP COFACTOR: __124__Pi__124__ COFACTOR: ADP GENERIC: true TYPE: small HOLE: false
188. UDP-N-acetylmuramoylalanyl-D-glutamate--2,6-diaminopimelate ligase: UDP-N-acetylmuramoyl-L-alanyl-D-glutamate + ATP + L-lysine => a UDP-N-acetylmuramoyl-tripeptide + phosphate + ADP
   GENE_ASSOCIATION: ( BCI_0523_murE ) PROTEIN_ASSOCIATION: ( UDP-N-acetylmuramoylalanyl-D-glutamate--2, 6-diaminopimelate ligase//UDP-NACMURALGLDAPLIG-RXN ) SUBSYSTEM: peptidoglycan biosynthesis I SIDE: ATP SIDE: __124__Pi__124__ SIDE: ADP PROTEIN_CLASS: 6.3.2.13 GENERIC: true TYPE: small HOLE: false
189. UDP-N-acetylmuramoylalanyl-D-glutamate--2,6-diaminopimelate ligase: UDP-N-acetylmuramoyl-L-alanyl-D-glutamate + ATP + meso-diaminopimelate => a UDP-N-acetylmuramoyl-tripeptide + phosphate + ADP
   GENE_ASSOCIATION: ( BCI_0523_murE ) PROTEIN_ASSOCIATION: ( UDP-N-acetylmuramoylalanyl-D-glutamate--2, 6-diaminopimelate ligase//UDP-NACMURALGLDAPLIG-RXN ) SUBSYSTEM: peptidoglycan biosynthesis I SIDE: ATP SIDE: __124__Pi__124__ SIDE: ADP PROTEIN_CLASS: 6.3.2.13 GENERIC: true TYPE: small HOLE: false
190. Undecaprenyl-diphosphatase: di-trans,poly-cis-undecaprenyl diphosphate + H2O => phosphate + undecaprenyl phosphate
   GENE_ASSOCIATION: ( BCI_0621_uppP ) PROTEIN_ASSOCIATION: ( Undecaprenyl-diphosphatase (Undecaprenyl pyrophosphate phosphatase) (Bacitracin resistance protein)//Undecaprenyl-diphosphatase ) PROTEIN_CLASS: 3.6.1.27 GENERIC: false TYPE: small HOLE: false
191. Nicotinate-nucleotide adenylyltransferase: nicotinate nucleotide + ATP => diphosphate + deamido-NAD
   GENE_ASSOCIATION: ( BCI_0234_nadD ) PROTEIN_ASSOCIATION: ( Probable nicotinate-nucleotide adenylyltransferase (Deamido-NAD(+) pyrophosphorylase) (Deamido-NAD(+) diphosphorylase) (Nicotinate mononucleotide adenylyltransferase) (NaMN adenylyltransferase)//NICON ) PROTEIN_CLASS: 2.7.7.18 SUBSYSTEM: NAD biosynthesis I (from aspartate) SUBSYSTEM: aspartate superpathway SIDE: ATP SIDE: PPI GENERIC: false TYPE: small HOLE: false
192. Phosphoribosylamine--glycine ligase: glycine + ATP + 5-phospho-β-D-ribosyl-amine => 5-phospho-ribosyl-glycineamide + phosphate + ADP
   GENE_ASSOCIATION: ( BCI_0036_purD ) PROTEIN_ASSOCIATION: ( phosphoribosylamine--glycine ligase ) PROTEIN_CLASS: 6.3.4.13 SUBSYSTEM: purine nucleotides de novo biosynthesis II SUBSYSTEM: purine nucleotides de novo biosynthesis I SIDE: GLY SIDE: __124__Pi__124__ COFACTOR: ATP COFACTOR: __124__Pi__124__ COFACTOR: ADP GENERIC: false TYPE: small HOLE: false
193. phosphatidate cytidylyltransferase: CTP + an L-phosphatidate => diphosphate + a CDP-diacylglycerol
   GENE_ASSOCIATION: ( BCI_0533_cdsA ) PROTEIN_ASSOCIATION: ( phosphatidate cytidylyltransferase ) PROTEIN_CLASS: 2.7.7.41 SUBSYSTEM: phospholipid biosynthesis I SUBSYSTEM: CDP-diacylglycerol biosynthesis SUBSYSTEM: CDP-diacylglycerol biosynthesis I SIDE: CTP SIDE: PPI GENERIC: true TYPE: small HOLE: false
194. UDP-N-acetylmuramate dehydrogenase: NADPH + UDP-GlcNAc-enolpyruvate => UDP-N-acetylmuramate + NADP+
   GENE_ASSOCIATION: ( BCI_0504_murB ) PROTEIN_ASSOCIATION: ( UDP-N-acetylenolpyruvoylglucosamine reductase//UDPNACETYLMURAMATEDEHYDROG-RXN ) PROTEIN_CLASS: 1.1.1.158 SUBSYSTEM: peptidoglycan biosynthesis I SIDE: NADPH SIDE: NADP COFACTOR: NADPH COFACTOR: NADP GENERIC: false TYPE: small HOLE: false
195. Fumarate hydratase: malate <=> H2O + fumarate
   GENE_ASSOCIATION: ( BCI_0420_fumC ) PROTEIN_ASSOCIATION: ( fumarate hydratase ) PROTEIN_CLASS: 4.2.1.2 SUBSYSTEM: mixed acid fermentation SUBSYSTEM: respiration (anaerobic) SUBSYSTEM: TCA cycle variation II SUBSYSTEM: TCA cycle SIDE: WATER GENERIC: false TYPE: small HOLE: false
196. NA: di-trans,poly-cis-nonaprenyl diphosphate + isopentenyl diphosphate => diphosphate + di-trans,poly-cis-decaprenyl diphosphate
   GENE_ASSOCIATION: ( BCI_0532_uppS ) PROTEIN_ASSOCIATION: ( undecaprenyl diphosphate synthase ) PROTEIN_CLASS: NA SUBSYSTEM: undecaprenyl diphosphate biosynthesis SIDE: DELTA3__45__ISOPENTENYL__45__PP SIDE: PPI GENERIC: false TYPE: small HOLE: false
197. NA: di-trans,poly-cis-octaprenyl diphosphate + isopentenyl diphosphate => di-trans,poly-cis-nonaprenyl diphosphate + diphosphate
   GENE_ASSOCIATION: ( BCI_0532_uppS ) PROTEIN_ASSOCIATION: ( undecaprenyl diphosphate synthase ) PROTEIN_CLASS: NA SUBSYSTEM: undecaprenyl diphosphate biosynthesis SIDE: DELTA3__45__ISOPENTENYL__45__PP SIDE: PPI GENERIC: false TYPE: small HOLE: false
198. NA: isopentenyl diphosphate + di-trans,poly-cis-decaprenyl diphosphate => diphosphate + di-trans,poly-cis-undecaprenyl diphosphate
   GENE_ASSOCIATION: ( BCI_0532_uppS ) PROTEIN_ASSOCIATION: ( undecaprenyl diphosphate synthase ) PROTEIN_CLASS: NA SUBSYSTEM: undecaprenyl diphosphate biosynthesis SIDE: DELTA3__45__ISOPENTENYL__45__PP SIDE: PPI GENERIC: false TYPE: small HOLE: false
199. NA: isopentenyl diphosphate + di-trans,poly-cis-pentaprenyl diphosphate => diphosphate + di-trans,poly-cis-hexaprenyl diphosphate
   GENE_ASSOCIATION: ( BCI_0532_uppS ) PROTEIN_ASSOCIATION: ( undecaprenyl diphosphate synthase ) PROTEIN_CLASS: NA SUBSYSTEM: undecaprenyl diphosphate biosynthesis SIDE: DELTA3__45__ISOPENTENYL__45__PP SIDE: PPI GENERIC: false TYPE: small HOLE: false
200. NA: 2-cis,6-trans,10-trans-geranylgeranyl diphosphate + isopentenyl diphosphate => diphosphate + di-trans,poly-cis-pentaprenyl diphosphate
   GENE_ASSOCIATION: ( BCI_0532_uppS ) PROTEIN_ASSOCIATION: ( undecaprenyl diphosphate synthase ) PROTEIN_CLASS: NA SUBSYSTEM: undecaprenyl diphosphate biosynthesis SIDE: DELTA3__45__ISOPENTENYL__45__PP SIDE: PPI GENERIC: false TYPE: small HOLE: false
201. N-(5'-phospho-D-ribosylformimino)-5-amino-1-(5''-phosphoribosyl)-4- imidazole carboxamide isomerase: phosphoribosylformiminoAICAR-phosphate => phosphoribulosylformimino-AICAR-P
   GENE_ASSOCIATION: ( BCI_0400_hisA ) PROTEIN_ASSOCIATION: ( 1-(5-phosphoribosyl)-5-[(5-phosphoribosylamino)methylideneamino] imidazole-4-carboxamide isomerase (Phosphoribosylformimino-5-aminoimidazole carboxamide ribotide isomerase)//PRIBFAICARPISOM-RXN ) PROTEIN_CLASS: 5.3.1.16 SUBSYSTEM: histidine biosynthesis I GENERIC: false TYPE: small HOLE: false
202. NA: isopentenyl diphosphate + di-trans,poly-cis-heptaprenyl diphosphate => di-trans,poly-cis-octaprenyl diphosphate + diphosphate
   GENE_ASSOCIATION: ( BCI_0532_uppS ) PROTEIN_ASSOCIATION: ( undecaprenyl diphosphate synthase ) PROTEIN_CLASS: NA SUBSYSTEM: undecaprenyl diphosphate biosynthesis SIDE: DELTA3__45__ISOPENTENYL__45__PP SIDE: PPI GENERIC: false TYPE: small HOLE: false
203. NA: isopentenyl diphosphate + di-trans,poly-cis-hexaprenyl diphosphate => di-trans,poly-cis-heptaprenyl diphosphate + diphosphate
   GENE_ASSOCIATION: ( BCI_0532_uppS ) PROTEIN_ASSOCIATION: ( undecaprenyl diphosphate synthase ) PROTEIN_CLASS: NA SUBSYSTEM: undecaprenyl diphosphate biosynthesis SIDE: DELTA3__45__ISOPENTENYL__45__PP SIDE: PPI GENERIC: false TYPE: small HOLE: false
204. Cystathionine β-lyase: H2O + cystathionine => L-homocysteine + pyruvate + ammonia
   GENE_ASSOCIATION: ( BCI_0540_metC ) PROTEIN_ASSOCIATION: ( cystathionine beta-lyase//CYSTATHIONINE-BETA-LYASE-RXN ) PROTEIN_CLASS: 4.4.1.8 SUBSYSTEM: methionine biosynthesis I SIDE: WATER SIDE: PYRUVATE SIDE: AMMONIA GENERIC: false TYPE: small HOLE: false
205. Cytidylate kinase: CMP + ATP => ADP + CDP
   GENE_ASSOCIATION: ( BCI_0254_cmk ) PROTEIN_ASSOCIATION: ( cytidylate kinase ) PROTEIN_CLASS: 2.7.4.14 SUBSYSTEM: salvage pathways of purine and pyrimidine nucleotides SUBSYSTEM: salvage pathways of pyrimidine ribonucleotides SIDE: ATP COFACTOR: ATP COFACTOR: ADP GENERIC: false TYPE: small HOLE: false
206. CDP-diacylglycerol--glycerol-3-phosphate 3-phosphatidyltransferase: a CDP-diacylglycerol + sn-glycerol-3-phosphate => an L-1-phosphatidylglycerol-phosphate + CMP
   GENE_ASSOCIATION: ( BCI_0240_pgsA ) PROTEIN_ASSOCIATION: ( CDP-diacylglycerol--glycerol-3-phosphate 3-phosphatidyltransferase ) PROTEIN_CLASS: 2.7.8.5 SUBSYSTEM: phospholipid biosynthesis I SUBSYSTEM: cardiolipin biosynthesis I SIDE: GLYCEROL__45__3P SIDE: CMP GENERIC: true TYPE: small HOLE: false
207. phosphoribosylformylglycinamidine cyclo-ligase: ATP + 5-phosphoribosyl-N-formylglycineamidine => phosphate + ADP + 5-aminoimidazole ribonucleotide
   GENE_ASSOCIATION: ( BCI_0072_purM ) PROTEIN_ASSOCIATION: ( phosphoribosylformylglycinamidine cyclo-ligase ) PROTEIN_CLASS: 6.3.3.1 SUBSYSTEM: purine nucleotides de novo biosynthesis II SUBSYSTEM: purine nucleotides de novo biosynthesis I SIDE: __124__Pi__124__ COFACTOR: ATP COFACTOR: __124__Pi__124__ COFACTOR: ADP GENERIC: false TYPE: small HOLE: false
208. Orotate phosphoribosyltransferase: 5-phosphoribosyl 1-pyrophosphate + orotate => diphosphate + orotidine-5'-phosphate
   GENE_ASSOCIATION: ( BCI_0181_pyrE ) PROTEIN_ASSOCIATION: ( orotate phosphoribosyltransferase ) PROTEIN_CLASS: 2.4.2.10 SUBSYSTEM: de novo biosynthesis of uridine-5'-monophosphate SUBSYSTEM: de novo biosynthesis of pyrimidine ribonucleotides SIDE: PPI GENERIC: false TYPE: small HOLE: false
209. folylpolyglutamate synthetase: ATP + a tetrahydrofolate polyglutamate + L-glutamate => a tetrahydrofolate polyglutamate + ADP + phosphate
   GENE_ASSOCIATION: ( BCI_0366_folC ) PROTEIN_ASSOCIATION: ( dihydrofolate:folylpolyglutamate synthetase//FOLYLPOLYGLUTAMATESYNTH-RXN//FORMYLTHFGLUSYNTH-RXN//RXN0-2921 ) PROTEIN_CLASS: 6.3.2.17 SUBSYSTEM: tetrahydrofolate biosynthesis II SUBSYSTEM: formylTHF biosynthesis II SUBSYSTEM: folate polyglutamylation I SIDE: ATP SIDE: GLT SIDE: ADP SIDE: __124__Pi__124__ COFACTOR: ATP COFACTOR: ADP COFACTOR: __124__Pi__124__ GENERIC: true TYPE: small HOLE: false
210. NA: H+ + 1-hydroxy-2-methyl-2-(E)-butenyl 4-diphosphate + NAD(P)H => dimethylallyl-diphosphate + NAD(P)+ + H2O
   GENE_ASSOCIATION: ( BCI_0558_ispH ) PROTEIN_ASSOCIATION: ( 4-hydroxy-3-methylbut-2-enyl diphosphate reductase//ISPH2-RXN ) PROTEIN_CLASS: 1.17.1.2 SUBSYSTEM: methylerythritol phosphate pathway SIDE: PROTON SIDE: NADH__45__P__45__OR__45__NOP SIDE: NAD__45__P__45__OR__45__NOP SIDE: WATER COFACTOR: NADH__45__P__45__OR__45__NOP COFACTOR: NAD__45__P__45__OR__45__NOP GENERIC: true TYPE: small HOLE: false
211. NA: 2-C-methyl-D-erythritol-2,4-cyclodiphosphate + a protein dithiol => a protein disulfide + 1-hydroxy-2-methyl-2-(E)-butenyl 4-diphosphate + H2O
   GENE_ASSOCIATION: ( BCI_0008_ispG ) PROTEIN_ASSOCIATION: ( 1-hydroxy-2-methyl-2-(E)-butenyl 4-diphosphate synthase ) PROTEIN_CLASS: 1.17.4.3 SUBSYSTEM: methylerythritol phosphate pathway SIDE: __124__Protein__45__Dithiols__124__ SIDE: __124__Protein__45__Disulfides__124__ SIDE: WATER GENERIC: true TYPE: small HOLE: false
212. Phosphoribosylglycinamide formyltransferase: 5-phospho-ribosyl-glycineamide + 10-formyl-tetrahydrofolate => 5'-phosphoribosyl-N-formylglycineamide + tetrahydrofolate
   GENE_ASSOCIATION: ( BCI_0073_purN ) PROTEIN_ASSOCIATION: ( phosphoribosylglycinamide formyltransferase ) PROTEIN_CLASS: 2.1.2.2 SUBSYSTEM: purine nucleotides de novo biosynthesis II SUBSYSTEM: purine nucleotides de novo biosynthesis I SUBSYSTEM: tetrahydrofolate biosynthesis I COFACTOR: _10__45__FORMYL__45__THF COFACTOR: THF GENERIC: false TYPE: small HOLE: false
213. Glyceraldehyde 3-phosphate dehydrogenase (phosphorylating): D-glyceraldehyde-3-phosphate + NAD+ + phosphate <=> 1,3-diphosphateglycerate + NADH
   GENE_ASSOCIATION: ( BCI_0443_gapA ) PROTEIN_ASSOCIATION: ( glyceraldehyde-3-phosphate dehydrogenase, type I ) PROTEIN_CLASS: 1.2.1.12 SUBSYSTEM: glycolysis I SUBSYSTEM: superpathway of glycolysis, pyruvate dehydrogenase, TCA, and glyoxylate bypass SUBSYSTEM: gluconeogenesis SIDE: NAD SIDE: __124__Pi__124__ SIDE: NADH COFACTOR: NAD COFACTOR: NADH GENERIC: false TYPE: small HOLE: false
214. NA: ATP + 5-aminoimidazole ribonucleotide + HCO3- => phosphate + ADP + N5-carboxyaminoimidazole ribonucleotide
   GENE_ASSOCIATION: ( BCI_0119_purK ) PROTEIN_ASSOCIATION: ( phosphoribosylaminoimidazole carboxylase ATPase subunit ) PROTEIN_CLASS: 6.3.4.18 SUBSYSTEM: purine nucleotides de novo biosynthesis I SIDE: HCO3 SIDE: __124__Pi__124__ COFACTOR: ATP COFACTOR: __124__Pi__124__ COFACTOR: ADP GENERIC: false TYPE: small HOLE: false
215. NA: N5-carboxyaminoimidazole ribonucleotide => 4-carboxyaminoimidazole ribonucleotide
   GENE_ASSOCIATION: ( BCI_0120_purE ) PROTEIN_ASSOCIATION: ( phosphoribosylaminoimidazole carboxylase, catalytic subunit ) PROTEIN_CLASS: NA SUBSYSTEM: purine nucleotides de novo biosynthesis I GENERIC: false TYPE: small HOLE: false
216. UDP-N-acetylmuramate--alanine ligase: UDP-N-acetylmuramate + ATP + L-alanine => UDP-N-acetylmuramoyl-L-alanine + phosphate + ADP
   GENE_ASSOCIATION: ( BCI_0518_murC ) PROTEIN_ASSOCIATION: ( UDP-N-acetylmuramate--alanine ligase//UDP-NACMUR-ALA-LIG-RXN ) PROTEIN_CLASS: 6.3.2.8 SUBSYSTEM: peptidoglycan biosynthesis I SIDE: ATP SIDE: __124__Pi__124__ SIDE: ADP COFACTOR: ATP COFACTOR: __124__Pi__124__ COFACTOR: ADP GENERIC: false TYPE: small HOLE: false